MNXR196126: 4-fluoromuconolactone lactonohydrolase

Reaction: fluoride + Maleylacetate + 3 H(+) = 4-Fluoromuconolactone + H2O
Mass and charge balanced.
Compounds:
- fluoride (MNXM1092965; chebi:17051), F, charge -1, SMILES [F-]
- Maleylacetate (MNXM1363850; seedM:cpd01498), C6H4O5, charge -2, SMILES O=C([O-])/C=C\C(=O)CC(=O)[O-]
- H(+) (MNXM1; mnx:PROTON), H, charge 1, SMILES [H+]
- 4-Fluoromuconolactone (MNXM6880; chebi:80518), C6H5FO4, charge 0, SMILES O=C(O)CC1(F)C=CC(=O)O1
- H2O (WATER; mnx:WATER), H2O, charge 0, SMILES [H]O[H]
EC numbers: 3.1.1.45 (carboxymethylenebutenolidase)

The same reaction in each source database:
- ModelSEED rxn07909 (4-fluoromuconolactone lactonohydrolase; R08121): H2O + 4-Fluoromuconolactone = 2 H+ + F- + Maleylacetate
